iND750: Arabinose Metabolism
Organism: Saccharomyces cerevisiae S288C
3 reactions and 2 genes.

reaction | equation | compartment | EC | gene rule | PMID
ARAB1D1 | D Arabinose + NAD+ => D Arabinono 1 4 lactone + H+ + NADH | cytosol | 1.1.1.117, 1.1.1.116 | ARA1 [YBR149W] | -
ARAB1D2: D arabinose 1 dehydrogenase  NADP | D Arabinose + NADP+ => D Arabinono 1 4 lactone + H+ + NADPH | cytosol | 1.1.1.117 | ARA1 [YBR149W] | -
ARABR: Arabinose reductase | L-Arabinose + H+ + NADPH => L Arabinitol + NADP+ | cytosol | 1.1.1.21, 1.1.1.2 | GRE3 [YHR104W] | -

Genes: ARA1, GRE3